Gulati2014 - Simplified model of fibrinogen recovery following brown snake bite_1 (BioModels MODEL1805090001)

Bridging systems biology and pharmacokinetics–pharmacodynamics has resulted in models that are highly complex and complicated. They usually contain large numbers of states and parameters and describe multiple input–output relationships. Based on any given data set relating to a specific input–output process, it is possible that some states of the system are either less important or have no influence at all. In this study, we explore a simplification of a systems pharmacology model of the coagulation network for use in describing the time course of fibrinogen recovery after a brown snake bite. The technique of proper lumping is used to simplify the 62-state systems model to a 5-state model that describes the brown snake venom–fibrinogen relationship while maintaining an appropriate mechanistic relationship. The simplified 5-state model explains the observed decline and recovery in fibrinogen concentrations well. The techniques used in this study can be applied to other multiscale models.
Publication: Scale reduction of a systems coagulation model with an application to modeling pharmacokinetic-pharmacodynamic data. | Gulati A, Isbister GK, Duffull SB | CPT: Pharmacometrics & Systems Pharmacology , 1/ 2014 , Volume 3 , pages: e90 , PubMed ID: 24402117 | School of Pharmacy, University of Otago, Dunedin, New Zealand. Department of Clinical Toxicology and Pharmacology, Calvary Mater Newcastle, New South Wales, Australia. Discipline of Clinical Pharmacology, University of Newcastle, New South Wales, Australia. | Bridging systems biology and pharmacokinetics-pharmacodynamics has resulted in models that are highly complex and complicated. They usually contain large numbers of states and parameters and describe multiple input-output relationships. Based on any given data set relating to a specific input-output process, it is possible that some states of the system are either less important or have no influence at all. In this study, we explore a simplification of a systems pharmacology model of the coagulation network for use in describing the time course of fibrinogen recovery after a brown snake bite. The technique of proper lumping is used to simplify the 62-state systems model to a 5-state model that describes the brown snake venom-fibrinogen relationship while maintaining an appropriate mechanistic relationship. The simplified 5-state model explains the observed decline and recovery in fibrinogen concentrations well. The techniques used in this study can be applied to other multiscale models.

Format: SBML (L2V4)

Annotations: is (1 statement); BioModels Database MODEL1805090001; isDescribedBy (1 statement); PubMed 24402117; isDerivedFrom (1 statement); PubMed 19516255; hasProperty (4 statements); Mathematical Modelling Ontology Ordinary differential equation model; Gene Ontology coagulation; Gene Ontology fibrinogen complex; UBERON snake venom; occursIn (1 statement); Brenda Tissue Ontology blood